3-oxopropanoate carboxy-lyase
KEGG reaction R06973

## Equation
3-Oxopropanoate <=> Acetaldehyde + CO2

## Compounds
  CO2 (C00011, CO2)
  Acetaldehyde (C00084, C2H4O)
  3-Oxopropanoate (C00222, C3H4O3)

## Substrate-product pairs
  Acetaldehyde / 3-Oxopropanoate (RC01775)

## Pathways
  Chloroalkane and chloroalkene degradation (map00625)
  Metabolic pathways (map01100)
  Microbial metabolism in diverse environments (map01120)

## Enzymes
  (methylthio)acryloyl-CoA hydratase (EC 4.2.1.155)
  (EC 4.1.1.-)

## Orthologs
  malonate semialdehyde decarboxylase (msaD, K14422)

## Comment
  malonate semialdehyde decarboxylase
  (methylthio)acryloyl-CoA hydratase, the last step of four-step reaction (see R10936, R10945+R10946+R10947+R06973)

## Cross-references
  RHEA: 45163
